Ribose 1,5-bisphosphate (cpd00847) in ModelSEED biochemistry

formula C5H8O11P2, charge -4, mass 308.0; SMILES O=P([O-])([O-])OC[C@H]1O[C@H](OP(=O)([O-])[O-])[C@H](O)[C@@H]1O; InChIKey AAAFZMYJJHWUPN-TXICZTDVSA-J

Synonyms: 1,5-di-O-phosphonato-alpha-D-ribofuranose; D-Ribose 1,5-bisphosphate; alpha-D-Ribose 1,5-bisphosphate; alpha-D-ribofuranose 1,5-bis(phosphate); alpha-D-ribose 1,5-bisphosphate; alpha-D-ribose 1,5-bisphosphate tetraanion; alpha-D-ribose 1,5-diphosphate(4-); ribose-1,5-bisphosphate

KEGG C01151; MetaCyc RIBOSE-15-BISPHOSPHATE; ChEBI 68688; BiGG r15bp

Formed in:
- ATP + ribose-5-phosphate <=> ADP + H+ + Ribose 1,5-bisphosphate (rxn00771, EC 2.7.1.18)
- Ribose 1-phosphate => Ribose 1,5-bisphosphate (rxn04652)
- ATP + Ribose 1-phosphate <=> ADP + H+ + Ribose 1,5-bisphosphate (rxn09221)
- H2O + PRPP => Phosphate + H+ + Ribose 1,5-bisphosphate (rxn10591)
- ATP + alpha-D-Ribose 5-phosphate <=> ADP + H+ + Ribose 1,5-bisphosphate (rxn15109, EC 2.7.1.18)
- Phosphate + AMP <=> Adenine + Ribose 1,5-bisphosphate (rxn25163)
- H2O + 5-phospho-alpha-D-ribosyl 1,2-cyclic phosphate => H+ + Ribose 1,5-bisphosphate (rxn26447, EC 3.1.4.55)
- Phosphate + CMP <=> Cytosine + Ribose 1,5-bisphosphate (rxn40917, EC 2.4.2.57)
- ADP + Ribose 1-phosphate <=> AMP + H+ + Ribose 1,5-bisphosphate (rxn41476, EC 2.7.1.212)
- Phosphate + UMP <=> Uracil + Ribose 1,5-bisphosphate (rxn44204)
Consumed in:
- ATP + Ribose 1,5-bisphosphate <=> ADP + PRPP (rxn04651, EC 2.7.4.23)
- Ribose 1,5-bisphosphate <=> D-Ribulose 1,5-bisphosphate (rxn10594, EC 5.3.1.29)